Compound: D-Mannonate
KEGG compound C00514

Properties
  Formula: C6H12O7
  Exact mass: 196.0583
  Mol weight: 196.16

Reactions
  D-Mannonate + NAD+ <=> D-Fructuronate + NADH + H+ (R02454, EC 1.1.1.57)
  D-Mannonate + NAD+ <=> D-Mannuronate + NADH + H+ (R02455, EC 1.1.1.131)
  D-Mannonate + NADP+ <=> D-Mannuronate + NADPH + H+ (R02456, EC 1.1.1.131)
  D-Mannonate <=> 2-Dehydro-3-deoxy-D-gluconate + H2O (R05606, EC 4.2.1.8)

Pathways
  Pentose and glucuronate interconversions (map00040)
  Metabolic pathways (map01100)
  Microbial metabolism in diverse environments (map01120)

Modules
  D-Glucuronate degradation, D-glucuronate => pyruvate + D-glyceraldehyde-3P (M00061)

Cross-references
  CAS: 642-99-9
  PubChem: 3797
  ChEBI: 17767 33076
  PDB-CCD: CS2[PDBj]
  J-GLOBAL: J13.218G
